1-(5-fluoropentyl)-3-(1-naphthoyl)indole
Homo sapiens, Comparative Toxicogenomics Database, MeSH C582337

1-(5-fluoropentyl)-3-(1-naphthoyl)indole binds to protein:
- CNR1, CNR2, HTR2B, HTR6, TSPO (PMID 27449567)

1-(5-fluoropentyl)-3-(1-naphthoyl)indole results in decreased activity of protein:
- KCNH2 (PMID 27449567)

Interactions in context:
- 1-(5-fluoropentyl)-3-(1-naphthoyl)indole inhibits the reaction [Serotonin binds to and results in increased activity of HTR2B protein] (PMID 27449567)

Effects on cell and tissue processes:
- 1-(5-fluoropentyl)-3-(1-naphthoyl)indole analog results in decreased positive regulation of cell division, in Lymphocytes, Cells, Cultured (PMID 25792264)
- 1-(5-fluoropentyl)-3-(1-naphthoyl)indole results in decreased positive regulation of cell division, in Lymphocytes, Cells, Cultured (PMID 25792264)
- [NADP results in increased xenobiotic metabolic process] which results in increased hydroxylation of 1-(5-fluoropentyl)-3-(1-naphthoyl)indole, in Microsomes, Liver (PMID 27421777)
